5-methoxycarbonylmethyl-2-thiouridine-tRNA biosynthesis in Drosophila melanogaster (Fruit fly)

Class: tRNA modification

Member: Cytoplasmic tRNA 2-thiolation protein 1, gene Ctu1, UniProt Q7JWW5, EC 2.7.7.-
  Location: Cytoplasm
  Function: Plays a central role in 2-thiolation of mcm(5)S(2)U at tRNA wobble positions of tRNA(Lys), tRNA(Glu) and tRNA(Gln). Directly binds tRNAs and probably acts by catalyzing adenylation of tRNAs, an intermediate required for 2-thiolation. It is unclear whether it acts as a sulfurtransferase that transfers sulfur from thiocarboxylated URM1 onto the uridine of tRNAs at wobble position.
  Evidence for the pathway: by sequence model
Member: Cytoplasmic tRNA 2-thiolation protein 2, gene Ctu2, UniProt Q9VIV3
  Location: Cytoplasm
  Function: Plays a central role in 2-thiolation of mcm(5)S(2)U at tRNA wobble positions of tRNA(Lys), tRNA(Glu) and tRNA(Gln). May act by forming a heterodimer with NCS6/CTU1 that ligates sulfur from thiocarboxylated URM1 onto the uridine of tRNAs at wobble position.
  Evidence for the pathway: by sequence model
Member: Elongator complex protein 1, gene Elp1, UniProt Q9VGK7
  Location: Cytoplasm. Nucleus. Cytoplasm, cytoskeleton, spindle
  Function: Component of the elongator complex, which is required for multiple tRNA modifications, including mcm5U (5-methoxycarbonylmethyl uridine), mcm5s2U (5-methoxycarbonylmethyl-2-thiouridine), and ncm5U (5-carbamoylmethyl uridine) (PubMed:36302967). The elongator complex catalyzes formation of carboxymethyluridine in the wobble base at position 34 in tRNAs (PubMed:36302967). ELP1 binds to tRNA, mediating interaction of the elongator complex with tRNA (By similarity). Binding by the elongator complex stabilizes microtubules and promotes their growth (PubMed:36302967). This induces central spindle asymmetry, promoting polarized signaling endosome trafficking during asymmetric cell division and cell fate assignation of sensory organ precursor cells (PubMed:36302967). Involved in protein synthesis-dependent long-term memory formation, probably as part of the elongator complex (PubMed:29545390).
  Evidence for the pathway: by similarity
Member: Elongator complex protein 2, gene Elp2, UniProt Q7K4B3
  Location: Cytoplasm. Nucleus. Cytoplasm, cytoskeleton, spindle
  Function: Component of the elongator complex, which is required for multiple tRNA modifications, including mcm5U (5-methoxycarbonylmethyl uridine), mcm5s2U (5-methoxycarbonylmethyl-2-thiouridine), and ncm5U (5-carbamoylmethyl uridine) (PubMed:36302967). The elongator complex catalyzes the formation of carboxymethyluridine in the wobble base at position 34 in tRNAs (PubMed:36302967). Binding by the elongator complex stabilizes microtubules and promotes their growth (PubMed:36302967). This induces central spindle asymmetry, promoting polarized signaling endosome trafficking during asymmetric cell division and cell fate assignation of sensory organ precursor cells (PubMed:36302967). Involved in the regulation of the STAT pathway (Ref.4).
  Evidence for the pathway: by similarity
Member: Elongator complex protein 3, gene Elp3, UniProt Q9VQZ6, EC 2.3.1.311, 2.3.1.48
  uridine(34) in tRNA + acetyl-CoA + S-adenosyl-L-methionine + H2O => 5-(carboxymethyl)uridine(34) in tRNA + 5'-deoxyadenosine + L-methionine + CoA + 2 H(+) [RHEA:61020] PMID:36302967
  L-lysyl-[protein] + acetyl-CoA => N(6)-acetyl-L-lysyl-[protein] + CoA + H(+) [RHEA:45948] PMID:22153374
  Cofactors: [4Fe-4S] cluster
  Location: Cytoplasm. Nucleus. Cytoplasm, cytoskeleton, spindle. Presynapse
  Evidence for the pathway: by similarity
Member: Elongator complex protein 4, gene Elp4, UniProt Q9VMQ7
  Location: Cytoplasm. Nucleus. Cytoplasm, cytoskeleton, spindle
  Function: Component of the elongator complex, which is required for multiple tRNA modifications, including mcm5U (5-methoxycarbonylmethyl uridine), mcm5s2U (5-methoxycarbonylmethyl-2-thiouridine), and ncm5U (5-carbamoylmethyl uridine) (PubMed:36302967). The elongator complex catalyzes the formation of carboxymethyluridine in the wobble base at position 34 in tRNAs (PubMed:36302967). Binding by the elongator complex stabilizes microtubules and promotes their growth (PubMed:36302967). This induces central spindle asymmetry, promoting polarized signaling endosome trafficking during asymmetric cell division and cell fate assignation of sensory organ precursor cells (PubMed:36302967).
  Evidence for the pathway: by similarity
Member: Elongator complex protein 5, gene Elp5, UniProt Q24050
  Location: Cytoplasm. Nucleus. Cytoplasm, cytoskeleton, spindle
  Function: Component of the elongator complex, which is required for multiple tRNA modifications, including mcm5U (5-methoxycarbonylmethyl uridine), mcm5s2U (5-methoxycarbonylmethyl-2-thiouridine), and ncm5U (5-carbamoylmethyl uridine) (PubMed:36302967). The elongator complex catalyzes the formation of carboxymethyluridine in the wobble base at position 34 in tRNAs (PubMed:36302967). Binding by the elongator complex stabilizes microtubules and promotes their growth (PubMed:36302967). This induces central spindle asymmetry, promoting polarized signaling endosome trafficking during asymmetric cell division and cell fate assignation of sensory organ precursor cells (PubMed:36302967).
  Evidence for the pathway: by similarity
Member: Elongator complex protein 6, gene Elp6, UniProt Q9VFW4
  Location: Cytoplasm. Nucleus. Cytoplasm, cytoskeleton, spindle
  Function: Component of the elongator complex, which is required for multiple tRNA modifications, including mcm5U (5-methoxycarbonylmethyl uridine), mcm5s2U (5-methoxycarbonylmethyl-2-thiouridine), and ncm5U (5-carbamoylmethyl uridine) (PubMed:36302967). The elongator complex catalyzes formation of carboxymethyluridine in the wobble base at position 34 in tRNAs (PubMed:36302967). Binding by the elongator complex stabilizes microtubules and promotes their growth (PubMed:36302967). This induces central spindle asymmetry, promoting polarized signaling endosome trafficking during asymmetric cell division and cell fate assignation of sensory organ precursor cells (PubMed:36302967). Required in germ line cells for microtubule organization involved in oocyte polarization and chromosome organization (PubMed:20473032). Involved in InR-TOR (insulin-like receptor-target of rapamycin) signaling regulation of cellular metabolism, autophagy and apoptosis (PubMed:22645656).
  Evidence for the pathway: by similarity
Member: Adenylyltransferase and sulfurtransferase MOCS3, gene Mocs3, UniProt Q9VLJ8, EC 2.7.7.80, 2.8.1.11
  [molybdopterin-synthase sulfur-carrier protein]-C-terminal Gly-Gly + ATP + H(+) = [molybdopterin-synthase sulfur-carrier protein]-C-terminal Gly-Gly-AMP + diphosphate [RHEA:43616]
  [molybdopterin-synthase sulfur-carrier protein]-C-terminal Gly-Gly-AMP + S-sulfanyl-L-cysteinyl-[cysteine desulfurase] + AH2 = [molybdopterin-synthase sulfur-carrier protein]-C-terminal-Gly-aminoethanethioate + L-cysteinyl-[cysteine desulfurase] + A + AMP + 2 H(+) [RHEA:48612]
  Cofactors: Zn(2+)
  Location: Cytoplasm, cytosol
  Function: Plays a central role in 2-thiolation of mcm(5)S(2)U at tRNA wobble positions of cytosolic tRNA(Lys), tRNA(Glu) and tRNA(Gln) (By similarity). Also essential during biosynthesis of the molybdenum cofactor (PubMed:29491838). Acts by mediating the C-terminal thiocarboxylation of sulfur carriers URM1 and MOCS2A (PubMed:26715182). Its N-terminus first activates URM1 and MOCS2A as acyl-adenylates (-COAMP), then the persulfide sulfur on the catalytic cysteine is transferred to URM1 and MOCS2A to form thiocarboxylation (-COSH) of their C-terminus (By similarity). The reaction probably involves hydrogen sulfide that is generated from the persulfide intermediate and that acts as a nucleophile towards URM1 and MOCS2A (By similarity). Subsequently, a transient disulfide bond is formed (PubMed:26715182). Does not use thiosulfate as sulfur donor; NFS1 probably acting as a sulfur donor for thiocarboxylation reactions (By similarity).
  Evidence for the pathway: by sequence model
Member: Ubiquitin-related modifier 1 homolog, gene Urm1, UniProt Q7KU86
  Location: Cytoplasm
  Function: Acts as a sulfur carrier required for 2-thiolation of mcm(5)S(2)U at tRNA wobble positions of cytosolic tRNA(Lys), tRNA(Glu) and tRNA(Gln) (By similarity). Serves as sulfur donor in tRNA 2-thiolation reaction by being thiocarboxylated (-COSH) at its C-terminus by MOCS3 (By similarity). The sulfur is then transferred to tRNA to form 2-thiolation of mcm(5)S(2)U (By similarity). Also acts as a ubiquitin-like protein (UBL) that is covalently conjugated via an isopeptide bond to lysine residues of target proteins such as Prx2/Jafrac1, Ciao1, Eip71CD and GILT1 (PubMed:26715182, PubMed:28953965). The thiocarboxylated form serves as substrate for conjugation and oxidative stress specifically induces the formation of UBL-protein conjugates (By similarity). Plays a role in the regulation of JNK signaling in response to oxidative stress (PubMed:26715182).
  Evidence for the pathway: by sequence model
